SNX 482
Mus musculus, Comparative Toxicogenomics Database, MeSH C115521

Interactions in context:
- SNX 482 inhibits the reaction [CACNA1E protein results in increased transport of Barium] (PMID 11102459)

Effects on cell and tissue processes:
- SNX 482 inhibits the reaction [[acyl-ghrelin affects cellular calcium ion homeostasis] which results in increased abundance of Calcium], in Hypothalamus, Neurons, Intracellular Space (PMID 28877214)
